gentamycin C2 = gentamycin C2a
Rhea reaction RHEA:81579

Left side:
- gentamycin C2 [gentamycin C2(+5)]: CHEBI:231949; formula C20H46N5O7, charge 5; SMILES C[NH2+][C@@H]1[C@@H](O)[C@@H](O[C@@H]2[C@@H](O)[C@H](O[C@H]3O[C@H]([C@@H](C)[NH3+])CC[C@H]3[NH3+])[C@@H]([NH3+])C[C@H]2[NH3+])OC[C@]1(C)O
Right side:
- gentamycin C2a: CHEBI:231950; formula C20H46N5O7, charge 5; SMILES C[NH2+][C@@H]1[C@@H](O)[C@@H](O[C@@H]2[C@@H](O)[C@H](O[C@H]3O[C@H]([C@H](C)[NH3+])CC[C@H]3[NH3+])[C@@H]([NH3+])C[C@H]2[NH3+])OC[C@]1(C)O
Reaction SMILES (left to right): C[NH2+][C@@H]1[C@@H](O)[C@@H](O[C@@H]2[C@@H](O)[C@H](O[C@H]3O[C@H]([C@@H](C)[NH3+])CC[C@H]3[NH3+])[C@@H]([NH3+])C[C@H]2[NH3+])OC[C@]1(C)O>>C[NH2+][C@@H]1[C@@H](O)[C@@H](O[C@@H]2[C@@H](O)[C@H](O[C@H]3O[C@H]([C@H](C)[NH3+])CC[C@H]3[NH3+])[C@@H]([NH3+])C[C@H]2[NH3+])OC[C@]1(C)O
Status: approved, chemically balanced.
Cross-references: MetaCyc RXN-13241

Literature: PMID:24746560, PMID:26083124, PMID:39207862
